Compound: Vulgaxanthin-I
KEGG compound C08568

## Properties
* Formula: C14H17N3O7
* Exact mass: 339.1067
* Mol weight: 339.30

## Classification
* Phytochemical compounds > Amino acid related compounds > Betalains > Betaxanthins

## Cross-references
* CAS: 904-62-1
* PubChem: 10761
* KNApSAcK: C00001607
* NIKKAJI: J410.719E
